A compound

Properties:
  Formula: C12H17NO8
  Exact mass: 303.0954
  Mol weight: 303.26

Classification:
  Phytochemical compounds > Amino acid related compounds > Cyanogenic glucosides > Cyanogenic glucosides derived from nonprotein amino acid
  Glycosides > O-glycosides > Cyanogenic glycosides

The compound described above: Gynocardin
KEGG compound C08331
Also called: 2-Cyclopentene-1-carbonitrile, 1-(beta-D-glucopyranosyloxy)-4,5-dihydroxy-,(1alpha,4alpha,5beta)-

Cross-references:
  CAS: 14332-17-3
  PubChem: 10529
  ChEBI: 5578
  KNApSAcK: C00001444
  J-GLOBAL: J16.181K
